A lipid-related gene of Homo sapiens (LIPID MAPS Proteome Database).

EC Number: 2.1.1.-
Function: Probable methyltransferase.
Similarity: Belongs to the methyltransferase superfamily. METL family.
GO function: methyltransferase activity (IEA)
Domains: Methyltransferase-like; Methyltransferase type 12; S-adenosyl-L-methionine-dependent methyltransferase

The entry described above is METTL6, methyltransferase like 6 (Homo sapiens).